Peptidoglycan biosynthesis in Xanthobacter versatilis

Class: Cell wall biogenesis

Member: D-alanine--D-alanine ligase, gene ddl (Xaut_0325), UniProt A7IC40, EC 6.3.2.4
  2 D-alanine + ATP = D-alanyl-D-alanine + ADP + phosphate + H(+) [RHEA:11224]
  Cofactors: Mg(2+), Mn(2+)
  Location: Cytoplasm
  Function: Cell wall formation.
  Evidence for the pathway: by sequence model
Member: Phospho-N-acetylmuramoyl-pentapeptide-transferase, gene mraY (Xaut_1847), UniProt A7IGE9, EC 2.7.8.13
  UDP-N-acetyl-alpha-D-muramoyl-L-alanyl-gamma-D-glutamyl-meso-2,6-diaminopimeloyl-D-alanyl-D-alanine + di-trans,octa-cis-undecaprenyl phosphate = di-trans,octa-cis-undecaprenyl diphospho-N-acetyl-alpha-D-muramoyl-L-alanyl-D-glutamyl-meso-2,6-diaminopimeloyl-D-alanyl-D-alanine + UMP [RHEA:28386]
  Cofactors: Mg(2+)
  Location: Cell inner membrane; Multi-pass membrane protein
  Evidence for the pathway: by sequence model
Member: UDP-N-acetylglucosamine 1-carboxyvinyltransferase, gene murA (Xaut_3131), UniProt A7IK18, EC 2.5.1.7
  phosphoenolpyruvate + UDP-N-acetyl-alpha-D-glucosamine = UDP-N-acetyl-3-O-(1-carboxyvinyl)-alpha-D-glucosamine + phosphate [RHEA:18681]
  Location: Cytoplasm
  Evidence for the pathway: by sequence model
Member: UDP-N-acetylmuramate--L-alanine ligase, gene murC (Xaut_1192), UniProt A7IEJ8, EC 6.3.2.8
  UDP-N-acetyl-alpha-D-muramate + L-alanine + ATP = UDP-N-acetyl-alpha-D-muramoyl-L-alanine + ADP + phosphate + H(+) [RHEA:23372]
  Location: Cytoplasm
  Function: Cell wall formation.
  Evidence for the pathway: by sequence model
